MNXR198380: hydroxycinnamate 4-beta-glucosyltransferase

Reaction: UDP (MNXM1102128) + H(+) (MNXM1) + 1-O-[(E)-caffeoyl]-beta-D-glucose (MNXM32738) = UDP-alpha-D-glucose (MNXM1364019) + caffeic acid (MNXM1370996)
Mass and charge balanced.
Compounds:
- UDP (MNXM1102128; chebi:58223), C9H11N2O12P2, charge -3, SMILES O=C1C=CN([C@@H]2O[C@H](COP(=O)([O-])OP(=O)([O-])[O-])[C@@H](O)[C@H]2O)C(=O)N1
- H(+) (MNXM1; mnx:PROTON), H, charge 1, SMILES [H+]
- 1-O-[(E)-caffeoyl]-beta-D-glucose (MNXM32738; chebi:614), C15H18O9, charge 0, SMILES O=C(/C=C/C1=CC(O)=C(O)C=C1)O[C@@H]1O[C@H](CO)[C@@H](O)[C@H](O)[C@H]1O
- UDP-alpha-D-glucose (MNXM1364019; chebi:58885), C15H22N2O17P2, charge -2, SMILES O=C1C=CN([C@@H]2O[C@H](COP(=O)([O-])OP(=O)([O-])O[C@H]3O[C@H](CO)[C@@H](O)[C@H](O)[C@H]3O)[C@@H](O)[C@H]2O)C(=O)N1
- caffeic acid (MNXM1370996; chebi:36281), C9H8O4, charge 0, SMILES O=C(O)C=CC1=CC(O)=C(O)C=C1
EC numbers: 2.4.1.126 (hydroxycinnamate 4-beta-glucosyltransferase)

The same reaction in each source database:
- SABIO-RK 14463: UDPglucose + Caffeate = UDP + 1-Caffeoyl-beta-D-glucose
